Siglec1 (MGI:MGI:99668)
Organism: Mus musculus
Type: Gene Ontology causal activity model

Annotated activities:
- Siglec1 acts causally upstream of or within positive regulation of T cell apoptotic process [mutant phenotype: PMID 23408841]
- Siglec1 acts causally upstream of or within positive regulation of extrinsic apoptotic signaling pathway [mutant phenotype: PMID 23408841]
- Siglec1 has protein binding; input Spn [physical interaction: PMID 11238599]
- Siglec1 has protein binding; input Selplg [physical interaction: PMID 11238599]